Reaction: NADH (MNXM10) + (2E,6E)-farnesal (MNXM1368735) + H(+) (MNXM1) = (3S,6E)-nerolidol (MNXM735062) + NAD(+) (MNXM8)
Mass and charge balanced.
Compounds:
- NADH (MNXM10; chebi:57945), C21H27N7O14P2, charge -2, SMILES NC(=O)C1=CN([C@@H]2O[C@H](COP(=O)([O-])OP(=O)([O-])OC[C@H]3O[C@@H](N4C=NC5=C4N=CN=C5N)[C@H](O)[C@@H]3O)[C@@H](O)[C@H]2O)C=CC1
- (2E,6E)-farnesal (MNXM1368735; chebi:15894), C15H24O, charge 0, SMILES CC(C)=CCC/C(C)=C/CC/C(C)=C/C=O
- H(+) (MNXM1; mnx:PROTON), H, charge 1, SMILES [H+]
- (3S,6E)-nerolidol (MNXM735062; chebi:59958), C15H26O, charge 0, SMILES C=C[C@@](C)(O)CC/C=C(\C)CCC=C(C)C
- NAD(+) (MNXM8; chebi:57540), C21H26N7O14P2, charge -1, SMILES NC(=O)C1=CC=C[N+]([C@@H]2O[C@H](COP(=O)([O-])OP(=O)([O-])OC[C@H]3O[C@@H](N4C=NC5=C4N=CN=C5N)[C@H](O)[C@@H]3O)[C@@H](O)[C@H]2O)=C1

The same reaction in each source database:
- ModelSEED: NAD + Nerolidol = NADH + H+ + 2-trans,6-trans-Farnesal

Names: alcohol dehydrogenase [NAD(P)+]; ALCOHOL-DEHYDROGENASE-NADP+-RXN.c.metaexp.2-TRANS6-TRANS-FARNESAL_CPD-12568_NAD_NADH; alcohol dehydrogenase [NAD(P)]; alcohol:NAD(P)+ oxidoreductase; aldehyde reductase (NADPH/NADH); retinal reductase; alcohol dehydrogenase [NAD(P)(+)]
EC numbers: 1.1.1.71 (alcohol dehydrogenase [NAD(P)(+)])
Source identifiers: ModelSEED rxn35723
MetaNetX MNXR181059
